prokaryotic ubiquitin-like protein Pup
KEGG ortholog K13570
Symbol: pup

Genes in model organisms:
  Mycobacterium tuberculosis H37Rv: pup
